hsa-miR-6742-5p
Homo sapiens, miRTarBase

Content: experimentally tested microRNA to target interactions; genes are those of the organism named

Weak evidence from HITS-CLIP, PMID 19536157 (6):
SCRT1, ELN, MAZ, FXN, MGAT5, SDK2

Weak evidence from HITS-CLIP, PMID 23313552 (3):
FOLR1, ATXN2, PPP1R10

Weak evidence from HITS-CLIP, PMID 23824327 (10):
- HSPA14 (heat shock protein family A (Hsp70) member 14)
- WNT16 (Wnt family member 16)
- ZNF488 (zinc finger protein 488)
- ACOX1 (acyl-CoA oxidase 1)
- ANKRD33B (ankyrin repeat domain 33B)
- TXNRD3 (thioredoxin reductase 3)
- RIF1 (replication timing regulatory factor 1)
- TRMT9B (tRNA methyltransferase 9B (putative))
- ZNF701 (zinc finger protein 701)
- KLHL12 (kelch like family member 12)

Weak evidence from HITS-CLIP, PMID 24906430 (2):
PYGO1, SPRY4

Weak evidence from HITS-CLIP, PMID 27418678 (2):
- MAF (MAF bZIP transcription factor)
- AMPD3 (adenosine monophosphate deaminase 3)

Weak evidence from HITS-CLIP, PMID 28735896 (1):
- SLC66A2 (solute carrier family 66 member 2)

Weak evidence from PAR-CLIP, PMID 20371350 (5):
PEG10, SLC35E2A, TNRC18P2, TOB2, YKT6

Weak evidence from PAR-CLIP, PMID 21572407 (2):
- ADM (adrenomedullin)
- RIMOC1 (RAB7A interacting MON1-CCZ1 complex subunit 1)

Weak evidence from PAR-CLIP, PMID 22012620 (1):
PHB2

Weak evidence from PAR-CLIP, PMID 23446348 (7):
- NACC2 (NACC family member 2)
- OTUD6A (OTU deubiquitinase 6A)
- PEX26 (peroxisomal biogenesis factor 26)
- HNRNPA0 (heterogeneous nuclear ribonucleoprotein A0)
- RCAN3 (regulator of calcineurin 3)
- RDH11 (retinol dehydrogenase 11)
- SETBP1 (SET binding protein 1)

Weak evidence from PAR-CLIP, PMID 23592263 (26):
ASCL2, B4GALT5, CAPN15, CDH6, CHAC1, CYP2W1, EPN1, FASTK, FEM1A, FGFR4, FOXRED2, IGFBP4, IP6K1, NFIX, PIN1, PLEC, RNPS1, RPRD2, SDF4, SETD1B, SHOC2, TBC1D25, TIMCC, TXLNA, UBTF,
ZBTB7A

Weak evidence from PAR-CLIP, PMID 24398324 (1):
HSPB8

Weak evidence from PAR-CLIP, PMID 26701625 (29):
- CBX6 (chromobox 6)
- UBL5 (ubiquitin like 5)
- GINS3 (GINS complex subunit 3)
- PABPN1 (poly(A) binding protein nuclear 1)
- SELENON (selenoprotein N)
- MIDN (midnolin)
- DCAKD (dephospho-CoA kinase domain containing)
- PFN1 (profilin 1)
- PPP1R9B (protein phosphatase 1 regulatory subunit 9B)
- EFNB1 (ephrin B1)
- FZR1 (fizzy and cell division cycle 20 related 1)
- SLC25A23 (solute carrier family 25 member 23)
- CDS2 (CDP-diacylglycerol synthase 2)
- TCF3 (transcription factor 3)
- CARM1 (coactivator associated arginine methyltransferase 1)
- CNOT12 (CCR4-NOT transcription complex subunit 12)
- ARC (activity regulated cytoskeleton associated protein)
- MAP4 (microtubule associated protein 4)
- SIN3A (SIN3 transcription regulator family member A)
- SNCG (synuclein gamma)
- RPS6KA4 (ribosomal protein S6 kinase A4)
- SMTN (smoothelin)
- LMNB2 (lamin B2)
- FBXL18 (F-box and leucine rich repeat protein 18)
- HLA-C (major histocompatibility complex, class I, C)
- IBA57 (iron-sulfur cluster assembly factor IBA57)
- MLLT1 (MLLT1 super elongation complex subunit)
- MAP2K3 (mitogen-activated protein kinase kinase 3)
- MSN (moesin)

Weak evidence from PAR-CLIP, PMID 27292025 (3):
- RHOB (ras homolog family member B)
- SLC10A3 (solute carrier family 10 member 3)
- TMEM184B (transmembrane protein 184B)
